Parkin-ubiquitin proteasomal system pathway
Bos taurus pathway, WikiPathways WP3199
This pathway was inferred from Homo sapiens pathway WP2359 with a 84.0% conversion rate.
Classified as: ubiquitin/proteasome degradation pathway

This pathway describes the Parkin-Ubiquitin proteasome degradation system.

Steps of the pathway (the order is not curated; it follows the arrows of the diagram):
1. UBA1 binds UBE2L6
2. UBA1 binds UBE2L3
3. UBA1 binds UBC6 (UBE2J1, UBE2J2)
4. UBA1 binds UBC7 (UBE2G1, UBE2G2)
5. UBE2L6 binds PARK2 (PRKN)
6. PARK2 (PRKN) binds CCNE1
7. PARK2 (PRKN) is converted to SNCAIP
8. PARK2 (PRKN) is converted to Tubulin alpha (TUBA4A, TUBAL3, TUBA3E, TUBA3D, TUBA3C, TUBA1C, TUBA1B, TUBA1A, TUBA8, TUBA4B)
9. PARK2 (PRKN) is converted to Tubulin beta (TUBB8, TUBB6, TUBB4Q, TUBB4A, TUBB3, TUBB4B, TUBB2B, TUBB1, TUBB5)
10. PARK2 (PRKN) is converted to SNCA
11. PARK2 (PRKN) is converted to SEPT5 (SEPTIN5)
12. PARK2 (PRKN) is converted to GPR37
13. SNCAIP binds SNCA
14. SNCA leads to [Proteasomal Degradation]
15. Tubulin alpha (TUBA4A, TUBAL3, TUBA3E, TUBA3D, TUBA3C, TUBA1C, TUBA1B, TUBA1A, TUBA8, TUBA4B) leads to [Proteasomal Degradation]
16. Tubulin beta (TUBB8, TUBB6, TUBB4Q, TUBB4A, TUBB3, TUBB4B, TUBB2B, TUBB1, TUBB5) leads to [Proteasomal Degradation]
17. SEPT5 (SEPTIN5) leads to [Proteasomal Degradation]
18. GPR37 leads to [Proteasomal Degradation]
19. UBE2L3 binds PARK2 (PRKN)
20. UBC6 (UBE2J1, UBE2J2) binds PARK2 (PRKN)
21. UBC7 (UBE2G1, UBE2G2) binds PARK2 (PRKN)
22. CUL1 binds FBXW7
23. CUL1 binds PARK2 (PRKN)
24. FBXW7 binds CCNE1
25. FBXW7 binds PARK2 (PRKN)
26. RNF19A is converted to SNCAIP
27. Caspase-1 is converted to PARK2 (PRKN)
28. CASP8 is converted to PARK2 (PRKN)
29. SIAH2 is converted to SNCAIP
30. SIAH2 is converted to SNCA
31. SIAH1 is converted to SNCAIP
32. SIAH1 is converted to SNCA
33. CASK binds PARK2 (PRKN)
34. HSP70 (HSPA8, HSPA7, HSPA6, GRP78 (HSPA5), HSPA4, HSPA2, HSPA1L, HSPA1B, HSPA1A, HSPA14, HSPA9) binds PARK2 (PRKN)
35. HSP70 (HSPA8, HSPA7, HSPA6, GRP78 (HSPA5), HSPA4, HSPA2, HSPA1L, HSPA1B, HSPA1A, HSPA14, HSPA9) binds STUB1 [endoplasmic reticulum]
36. STUB1 [endoplasmic reticulum] binds PARK2 (PRKN)
37. STUB1 [endoplasmic reticulum] binds GPR37
38. 26S Proteasome (19S regulator) (PSMD11, PSMD8, PSMD10, PSMD1, PSMC6, PSMC5, PSMC4, PSMC3, PSMC2, PSMC1, PSMD7, PSMD6, PSMD5, PSMD4, PSMD3, PSMD2, PSMD14, PSMD13, PSMD12, PSMD9) leads to [Proteasomal Degradation]

Gene products (64): UBA1, UBE2L6, UBE2L3, UBE2J1, UBE2J2, UBE2G1, UBE2G2, CUL1, CCNE1, SEPTIN5, TUBA4A, TUBAL3, PSMD11, PSMD8, HSPA8, FBXW7, PRKN, SNCAIP, CASK, CASP8, STUB1, GPR37, SNCA, SIAH1, RNF19A, SIAH2, TUBA3E, TUBA1C, TUBA1B, TUBA1A, TUBA8, TUBB6, TUBB4A, TUBB3, TUBB4B, TUBB2B, TUBB1, TUBB, PSMD10, PSMD1, PSMC6, PSMC5, PSMC4, PSMC3, PSMC2, PSMC1, PSMD7, PSMD6, PSMD5, PSMD4, PSMD3, PSMD2, PSMD14, PSMD13, PSMD12, PSMD9, HSPA6, HSPA5, HSPA4, HSPA2, HSPA1L, HSPA1A, HSPA14, HSPA9

Linked pathways: Proteasomal Degradation
References:
- Smith SB et al. (2012) Identification of common biological pathways and drug targets across multiple respiratory viruses based on human host gene expression analysis. PLoS One. PMID 22432004